Vinnakota2010_TranscientAnoia_EDLmuscle (BioModels MODEL1006230100)

Publication: PMID 20308252

This a model from the article:
Common phenotype of resting mouse extensor digitorum longus and soleus muscles: equal ATPase and glycolytic flux during transient anoxia.
Vinnakota KC, Rusk J, Palmer L, Shankland E, Kushmerick MJ. J Physiol 2010 Jun 1;588(Pt 11):1961-83 20308252 ,
Abstract:
Rates of ATPase and glycolysis are several times faster in actively contracting mouse extensor digitorum longus muscle (EDL) than soleus (SOL), but we find these rates are not distinguishable at rest. We used a transient anoxic perturbation of steady state energy balance to decrease phosphocreatine (PCr) reversibly and to measure the rates of ATPase and of lactate production without muscle activation or contraction. The rate of glycolytic ATP synthesis is less than the ATPase rate, accounting for the continual PCr decrease during anoxia in both muscles. We fitted a mathematical model validated with properties of enzymes and solutes measured in vitro and appropriate for the transient perturbation of these muscles to experimental data to test whether the model accounts for the results. Simulations showed equal rates of ATPase and lactate production in both muscles. ATPase controls glycolytic flux by feedback from its products. Adenylate kinase function is critical because a rise in [AMP] is necessary to activate glycogen phosphorylase. ATPase is the primary source of H+ production. The sum of contributions of the 13 reactions of the glycogenolytic and glycolytic network to total proton load is negligible. The stoichiometry of lactate and H+ production is near unity. These results identify a default state of energy metabolism for resting muscle in which there is no difference in the metabolic phenotype of EDL and SOL. Therefore, additional control mechanisms, involving higher ATPase flux and [Ca2+], must exist to explain the well-known difference in glycolytic rates in fast-twitch and slow-twitch muscles in actively contracting muscle.
This model was taken from the CellML repository and automatically converted to SBML.
The original model was: Vinnakota KC, Rusk J, Palmer L, Shankland E, Kushmerick MJ. (2010) - version=1.0
The original CellML model was created by:
Geoffrey Nunns
The University of Auckland


Rules and equations
- d(PCr)/dt = dPCrdt
- d(Cr)/dt = dCrdt
- d(NAD)/dt = dNADdt
- d(NADH)/dt = dNADHdt
- d(ATP)/dt = dATPdt
- d(ADP)/dt = dADPdt
- d(AMP)/dt = dAMPdt
- d(Pi)/dt = dPidt
- d(Gly)/dt = dglydt
- d(G1P)/dt = dG1Pdt
- d(G6P)/dt = dG6Pdt
- d(F6P)/dt = dF6Pdt
- d(FBP)/dt = dFBPdt
- d(DHAP)/dt = dDHAPdt
- d(G3P)/dt = dG3Pdt
- d(GAP)/dt = dGAPdt
- d(BPG)/dt = dBPGdt
- d(P3G)/dt = dP3Gdt
- d(P2G)/dt = dP2Gdt
- d(PEP)/dt = dPEPdt
- d(PYR)/dt = dPYRdt
- d(LAC)/dt = dLACdt
- d(mg)/dt = dmgdt
- d(pH_calc)/dt = dpH_calcdt
- d(LAC_ec)/dt = dLACecdt
- d(HCO3_cy)/dt = dHCO3cydt
- d(CO2_cy)/dt = dCO2cydt
- d(HCO3_ec)/dt = dHCO3ecdt
- d(CO2_ec)/dt = dCO2ecdt
- d(MOPS)/dt = dMOPSdt
- d(MOPSH)/dt = dMOPSHdt
- d(pH_ec)/dt = dpHecdt
- CO2_in = 0.05 * 0.0425 * (760 - 23.8) * 1
- HCO3_in = 30
- pH_in = 6.157 + log10(HCO3_in / CO2_in)
- MOPSt = 0
- pH_cy = pH_calc
- Vfgly = 0.0127
- fracA = 1
- KgpA_glyf = 1.7
- KgpA_pi = 4
- KgpA_igly = 2
- KgpA_ipi = 4.7
- KgpA_glyb = 1.5
- KgpA_g1p = 2.7
- KgpA_ig1p = 1.01
- KgpB_pi = 2
- KgpB_ipi = 4.6
- KgpB_iglyf = 1.5
- KgpB_g1p = 1.5
- KgpB_ig1p = 7.4
- KgpB_iglyb = 4.4
- Kgp_amp = 3.875
- nH = 1.8805
- Vffpglm = 0.0177
- Kpglm_g1p = 6.3
- Kpglm_g6p = 3
- Vbbpgi = 1.3155
- Kpgi_g6p = 4.8
- Kpgi_f6p = 1.19
- Vffpfk = 0.0127
- Kpfk_f6p = 1.8
- Kpfk_f6pT = 2
- Kpfk_atp = 8
- Kpfk_atpT = 2.5
- Kpfk_fbp = 4.02
- Kpfk_fbpT = 4.02
- Kpfk_adp = 2.7
- Kpfk_adpT = 2.7
- Kpfki = 8.7 * 10
- Kmpfk = 6
- d = 1
- e_ = 1
- Lo = 13
- Vffald = 0.0412
- Kald_fbp = 5
- Kald_dhap = 2
- Kald_gap = 1
- Vfftpi = 0.348
- Ktpi_gap = 3.2
- Ktpi_dhap = 6.1
- Vbbg3pdh = 0.631
- Kg3pdh_g3p = 1.8
- Kg3pdh_nad = 1.2
- Kg3pdh_dhap = 2.2
- Kg3pdh_nadh = 8
- Vffgad = 0.1865
- Kgapdh_gap = 2.5
- Kgapdh_nad = 9
- Kgapdh_pi = 2.9
- Kgapdh_bpg = 8
- Kgapdh_nadh = 3.3
- Vbbpgk = 0.0212
- Kpgk_bpg = 2
- Kpgk_adp = 8
- Kpgk_3pg = 1.2
- Kpgk_atp = 3.5
- Vffpgm = 0.2046
- Kpgm_3pg = 2
- Kpgm_2pg = 1.4
- Vffen = 1.943
- Ken_2pg = 1
- Ken_pep = 3.7
- Vffpk = 0.0996
- Kpk_pep = 8
- Kpk_adp = 3
- Kpk_pyr = 7.05
- Kpk_atp = 1.13
- Vffldh = 0.2687
- Kldh_pyr = 3.35
- Kldh_nadh = 2
- Kldh_lac = 1.7
- Kldh_nad = 8.49
- VforCK = 11.1371
- Kck_pcr = 1.11
- Kck_iatp = 3.5
- Kck_iadp = 1.35
- Kck_ipcr = 3.9
- Kck_cr = 3.8
- Kck_Iadp = 0.015
- Kck_Ipcr = 3.9
- Kck_Icr = 58
- Kck_Iatp = 4.346
- Kck_Ii = 1
- Vfadk = 2.5627
- Kadk_amp = 3.2
- Kadk_atp = 2.7
- Kadk_adp = 3.5
- kut = 0.0827
- VmaxOxPhos = 0.0037
- Kmadp = 4.8339
- nnHH = 2.429
- Vmax_MCT = 0.00462138
- Klac1 = 25.5
- pKmct1 = 8.89
- PSVCO2 = 2.3084
- X_CA = 740
- kf_hydrCO2 = 0.0469 * 60
- Keq_CA = 10^(-6.157)
- kb_hydrCO2 = kf_hydrCO2 / Keq_CA
- Flow = 4
- V_cell = 55 * 0.67 * 1
- V_ec = 0.149 - 55 / 1.06 * 1
- bufcapfixed = 0.0141865
- T = 298.15
- I = 0.17
- k = 0.14
- c0 = 1
- R = 8.314
- B = 1.6
- I1 = 0.1
- alphadebye = 1.17582
- IcorrpKa = alphadebye * (sqrt(I1) / (1 + B * sqrt(I1)) - sqrt(I) / (1 + B * sqrt(I))) / ln(10)
- RTalpha = 2.91482
- IcorrdeltaGpof = RTalpha * sqrt(I) / (1 + B * sqrt(I))
- pKa1_Pi = 6.75 + IcorrpKa * (2^2 + 1^2 - 1^2)
- pKamg_Pi = 1.65 + IcorrpKa * (2^2 + 2^2 - 0^2)
- pKak_Pi = 0.5
- P_Pi = 1 + 10^(-pH_cy + pKa1_Pi) + mg / c0 * 10^pKamg_Pi + k / c0 * 10^pKak_Pi
- HPi2 = 1 / P_Pi
- H2Pi1 = 10^(-pH_cy + pKa1_Pi) * HPi2
- kPi = k / c0 * 10^pKak_Pi * HPi2
- mgPi = mg / c0 * 10^pKamg_Pi * HPi2
- Navg_Pi = H2Pi1
- dNavgPidH = 10^pKa1_Pi * P_Pi * (1 - H2Pi1) / (c0 * P_Pi^2)
- NH_HPi2 = 1
- deltaGof_HPi2 = -1096.1
- deltaGpof_HPi2 = deltaGof_HPi2 + NH_HPi2 * ln(10) * R * T * pH_cy - IcorrdeltaGpof * (4 - NH_HPi2)
- pKa1_ATP = 6.48 + IcorrpKa * (4^2 + 1^2 - 3^2)
- pKamg_ATP = 4.19 + IcorrpKa * (4^2 + 2^2 - 2^2)
- pKak_ATP = 1.17 + IcorrpKa * (4^2 + 1^2 - 3^2)
- P_ATP = 1 + 10^(-pH_cy + pKa1_ATP) + mg / c0 * 10^pKamg_ATP + k / c0 * 10^pKak_ATP
- ATP4 = 1 / P_ATP
- HATP3 = 10^(-pH_cy + pKa1_ATP) * ATP4
- mgATP2 = mg / c0 * 10^pKamg_ATP * ATP4
- kATP = k / c0 * 10^pKak_ATP * ATP4
- Navg_ATP = HATP3
- dNavgATPdH = 10^pKa1_ATP * P_ATP * (1 - HATP3) / (c0 * P_ATP^2)
- NH_ATP4 = 12
- deltaGof_ATP4 = -2768.1
- deltaGpof_ATP4 = deltaGof_ATP4 + NH_ATP4 * R * T * ln(10) * pH_cy - IcorrdeltaGpof * (16 - NH_ATP4)
- pKak_ADP = 1
- pKa1_ADP = 6.38 + IcorrpKa * (3^2 + 1^2 - 2^2)
- pKamg_ADP = 3.25 + IcorrpKa * (3^2 + 2^2 - 1^2)
- P_ADP = 1 + 10^(-pH_cy + pKa1_ADP) + mg / c0 * 10^pKamg_ADP + k / c0 * 10^pKak_ADP
- ADP3 = 1 / P_ADP
- HADP2 = 10^(-pH_cy + pKa1_ADP) * ADP3
- mgADP = ADP3 * mg / c0 * 10^pKamg_ADP
- kADP = ADP3 * k / c0 * 10^pKak_ADP
- Navg_ADP = HADP2
- dNavgADPdH = 10^pKa1_ADP * P_ADP * (1 - HADP2) / (c0 * P_ADP^2)
- NH_ADP3 = 12
- deltaGof_ADP3 = -1906.13
- deltaGpof_ADP3 = deltaGof_ADP3 + NH_ADP3 * R * T * ln(10) * pH_cy - IcorrdeltaGpof * (9 - NH_ADP3)
- pKa1_AMP = 6.29 + IcorrpKa * (2^2 + 1^2 - 1^2)
- pKamg_AMP = 1.92 + IcorrpKa * (2^2 + 2^2 - 0^2)
- P_AMP = 1 + 10^(pKa1_AMP - pH_cy) + mg / c0 * 10^pKamg_AMP
- AMP2 = 1 / P_AMP
- HAMP1 = AMP2 * 10^(pKa1_AMP - pH_cy)
- mgAMP = mg / c0 * 10^pKamg_AMP * AMP2
- Navg_AMP = HAMP1
- dNavgAMPdH = 10^pKa1_AMP * (P_AMP - 10^(-pH_cy + pKa1_AMP)) / (c0 * P_AMP^2)
- NH_AMP2 = 12
- deltaGof_AMP2 = -1040.45
- deltaGpof_AMP2 = deltaGof_AMP2 + NH_AMP2 * ln(10) * R * T * pH_cy - IcorrdeltaGpof * (4 - NH_AMP2)
- pKak_PCR = 0.31
- pKa1_PCR = 4.5 + IcorrpKa * (2^2 + 1^2 - 1^2)
- pKamg_PCR = 1.6 + IcorrpKa * (2^2 + 2^2 - 0^2)
- P_PCR = 1 + 10^(-pH_cy + pKa1_PCR) + mg / c0 * 10^pKamg_PCR + k / c0 * 10^pKak_PCR
- HPCR = 1 / P_PCR
- H2PCR = 10^(-pH_cy + pKa1_PCR) * HPCR
- kPCR = k / c0 * 10^pKak_PCR * HPCR
- mgPCR = mg / c0 * 10^pKamg_PCR * HPCR
- Navg_PCR = H2PCR
- dNavgPCRdH = 10^pKa1_PCR * (P_PCR - 10^(-pH_cy + pKa1_PCR)) / (c0 * P_PCR^2)
- NH_HPCR = 8
- pKa1_CR = 2.3
- P_CR = 1 + 10^(-pH_cy + pKa1_CR)
- HCR = 1 / P_CR
- H2CR = HCR * 10^(-pH_cy + pKa1_CR)
- Navg_CR = 0 * HCR + 1 * H2CR
- dNavgCRdH = 10^pKa1_CR * (P_CR - 10^(-pH_cy + pKa1_CR)) / (c0 * P_CR^2)
- NH_HCR = 9
- pKa1_G1P = 6.09 + IcorrpKa * (2^2 + 1^2 - 1^2)
- pKamg_G1P = 2.48 + IcorrpKa * (2^2 + 2^2 - 0^2)
- P_G1P = 1 + 10^(-pH_cy) * 10^pKa1_G1P + mg / c0 * 10^pKamg_G1P
- UG1P = 1 / P_G1P
- HG1P = UG1P * 10^(-pH_cy + pKa1_G1P)
- mgG1P = UG1P * mg / c0 * 10^pKamg_G1P
- Navg_G1P = HG1P
- dNavgG1PdH = 10^pKa1_G1P * (P_G1P - 10^(-pH_cy + pKa1_G1P)) / (c0 * P_G1P^2)
- NH_UG1P = 11
- deltaGof_UG1P = -1756.87
- deltaGpof_UG1P = deltaGof_UG1P + NH_UG1P * ln(10) * R * T * pH_cy - IcorrdeltaGpof * (4 - NH_UG1P)
- pKa1_G6P = 6.11 + IcorrpKa * (2^2 + 1^2 - 1^2)
- P_G6P = 1 + 10^(-pH_cy + pKa1_G6P)
- UG6P = 1 / P_G6P
- HG6P = UG6P * 10^(-pH_cy + pKa1_G6P)
- Navg_G6P = HG6P
- dNavgG6PdH = 10^pKa1_G6P * (P_G6P - 10^(-pH_cy + pKa1_G6P)) / (c0 * P_G6P^2)
- dNavgG6Pdmg = 0
- NH_UG6P = 11
- deltaGof_UG6P = -1763.94
- deltaGpof_UG6P = deltaGof_UG6P + NH_UG6P * ln(10) * R * T * pH_cy - IcorrdeltaGpof * (4 - NH_UG6P)
- pKa1_F6P = 5.89 + IcorrpKa * (2^2 + 1^2 - 1^2)
- P_F6P = 1 + 10^(-pH_cy + pKa1_F6P)
- UF6P = 1 / P_F6P
- HF6P = UF6P * 10^(-pH_cy + pKa1_F6P)
- Navg_F6P = HF6P
- dNavgF6PdH = 10^pKa1_F6P * (P_F6P - 10^(-pH_cy + pKa1_F6P)) / (c0 * P_F6P^2)
- NH_UF6P = 11
- deltaGof_UF6P = -1760.8
- deltaGpof_UF6P = deltaGof_UF6P + NH_UF6P * ln(10) * R * T * pH_cy - IcorrdeltaGpof * (4 - NH_UF6P)
- pKa1_FDP = 6.4
- pKamg_FDP = 2.7
- P_FDP = 1 + 10^(-pH_cy + pKa1_FDP) + mg / c0 * 10^pKamg_FDP
- UFDP = 1 / P_FDP
- HFDP = UFDP * 10^(-pH_cy + pKa1_FDP)
- mgFDP = UFDP * mg / c0 * 10^pKamg_FDP
- Navg_FDP = HFDP
- dNavgFDPdH = 10^pKa1_FDP * P_FDP * (1 - HFDP) / (c0 * P_FDP^2)
- NH_UFDP = 10
- deltaGof_UFDP = -2601.4
- deltaGpof_UFDP = deltaGof_UFDP + NH_UFDP * ln(10) * R * T * pH_cy - IcorrdeltaGpof * (16 - NH_UFDP)
- pKa1_GAP = 6.45
- P_GAP = 1 + 10^(-pH_cy + pKa1_GAP)
- UGAP = 1 / P_GAP
- HGAP = UGAP * 10^(-pH_cy + pKa1_GAP)
- Navg_GAP = HGAP
- dNavgGAPdH = 10^pKa1_GAP * (P_GAP - 10^(-pH_cy + pKa1_GAP)) / (c0 * P_GAP^2)
- dNavgGAPdmg = 0
- NH_UGAP = 5
- deltaGof_UGAP = -1288.6
- deltaGpof_UGAP = deltaGof_UGAP + NH_UGAP * ln(10) * R * T * pH_cy - IcorrdeltaGpof * (4 - NH_UGAP)
- pKamg_G3P = 1.63
- pKa1_G3P = 6.22 + IcorrpKa * (2^2 + 1^2 - 1^2)
- P_G3P = 1 + 10^(-pH_cy + pKa1_G3P) + mg / c0 * 10^pKamg_G3P
- UG3P = 1 / P_G3P
- HG3P = UG3P * 10^(-pH_cy + pKa1_G3P)
- mgG3P = UG3P * mg / c0 * 10^pKamg_G3P
- Navg_G3P = HG3P
- dNavgG3PdH = 10^pKa1_G3P * (P_G3P - 10^(-pH_cy + pKa1_G3P)) / (c0 * P_G3P^2)
- NH_UG3P = 7
- deltaGof_UG3P = -1339.25
- deltaGpof_UG3P = deltaGof_UG3P + NH_UG3P * ln(10) * R * T * pH_cy - IcorrdeltaGpof * (4 - NH_UG3P)
- pKa1_DHAP = 5.9
- pKamg_DHAP = 1.57
- P_DHAP = 1 + 10^(-pH_cy + pKa1_DHAP) + mg / c0 * 10^pKamg_DHAP
- UDHAP = 1 / P_DHAP
- HDHAP = UDHAP * 10^(-pH_cy + pKa1_DHAP)
- mgDHAP = UDHAP * mg / c0 * 10^pKamg_DHAP
- Navg_DHAP = HDHAP
- dNavgDHAPdH = 10^pKa1_DHAP * (P_DHAP - 10^(-pH_cy + pKa1_DHAP)) / (c0 * P_DHAP^2)
- NH_UDHAP = 5
- deltaGof_UDHAP = -1296.26
- deltaGpof_UDHAP = deltaGof_UDHAP + NH_UDHAP * ln(10) * R * T * pH_cy - IcorrdeltaGpof * (4 - NH_UDHAP)
- pKa1_13DPG = 7.5
- P_13DPG = 1 + 10^(-pH_cy + pKa1_13DPG)
- U13DPG = 1 / P_13DPG
- H13DPG = U13DPG * 10^(-pH_cy + pKa1_13DPG)
- Navg_13DPG = H13DPG
- dNavg13DPGdH = 10^pKa1_13DPG * (P_13DPG - 10^(-pH_cy + pKa1_13DPG)) / (c0 * P_13DPG^2)
- NH_U13DPG = 4
- deltaGof_U13DPG = -2356.14
- deltaGpof_U13DPG = deltaGof_U13DPG + NH_U13DPG * ln(10) * R * T * pH_cy - IcorrdeltaGpof * (16 - NH_U13DPG)
- pKa1_3PG = 6.21
- P_3PG = 1 + 10^(-pH_cy + 6.21)
- U3PG = 1 / P_3PG
- H3PG = U3PG * 10^(-pH_cy + 6.21)
- Navg_3PG = H3PG
- dNavg3PGdH = 10^pKa1_3PG * (P_3PG - 10^(-pH_cy + pKa1_3PG)) / (c0 * P_3PG^2)
- NH_U3PG = 4
- deltaGof_U3PG = -1502.54
- deltaGpof_U3PG = deltaGof_U3PG + NH_U3PG * ln(10) * R * T * pH_cy - IcorrdeltaGpof * (9 - NH_U3PG)
- pKa1_2PG = 7
- pKamg_2PG = 2.45
- pKak_2PG = 1.18
- P_2PG = 1 + 10^(-pH_cy + pKa1_2PG) + mg / c0 * 10^pKamg_2PG + k / c0 * 10^pKak_2PG
- U2PG = 1 / P_2PG
- H2PG = U2PG * 10^(-pH_cy + pKa1_2PG)
- mg2PG = U2PG * mg / c0 * 10^pKamg_2PG
- k2PG = U2PG * k / c0 * 10^pKak_2PG
- Navg_2PG = H2PG
- dNavg2PGdH = 10^pKa1_2PG * (P_2PG - 10^(-pH_cy + pKa1_2PG)) / (c0 * P_2PG^2)
- NH_U2PG = 4
- deltaGof_U2PG = -1496.38
- deltaGpof_U2PG = deltaGof_U2PG + NH_U2PG * ln(10) * R * T * pH_cy - IcorrdeltaGpof * (9 - NH_U2PG)
- pKa1_PEP = 6.35
- pKamg_PEP = 2.26
- pKak_PEP = 1.08
- P_PEP = 1 + 10^(pKa1_PEP - pH_cy) + mg / c0 * 10^pKamg_PEP + k / c0 * 10^pKak_PEP
- UPEP = 1 / P_PEP
- HPEP = UPEP * 10^(pKa1_PEP - pH_cy)
- kPEP = UPEP * k / c0 * 10^pKak_PEP
- mgPEP = UPEP * mg / c0 * 10^pKamg_PEP
- Navg_PEP = HPEP
- dNavgPEPdH = 10^pKa1_PEP * (P_PEP - 10^(-pH_cy + pKa1_PEP)) / (c0 * P_PEP^2)
- NH_UPEP = 2
- deltaGof_UPEP = -1263.65
- deltaGpof_UPEP = deltaGof_UPEP + NH_UPEP * ln(10) * R * T * pH_cy - IcorrdeltaGpof * (9 - NH_UPEP)
- pKa1_PYR = 2.49
- P_PYR = 1 + 10^(-pH_cy + pKa1_PYR)
- UPYR = 1 / P_PYR
- HPYR = UPYR * 10^(-pH_cy + pKa1_PYR)
- Navg_PYR = HPYR
- dNavgPYRdH = 10^pKa1_PYR * (P_PYR - 10^(-pH_cy + pKa1_PYR)) / (c0 * P_PYR^2)
- dNavgPYRdmg = 0
- NH_UPYR = 3
- deltaGof_UPYR = -472.27
- deltaGpof_UPYR = deltaGof_UPYR + NH_UPYR * ln(10) * R * T * pH_cy - IcorrdeltaGpof * (1 - NH_UPYR)
- pKamg_LAC = 0.98
- pKa1_LAC = 3.67 + IcorrpKa * (1^2 + 1^2 - 0^2)
- P_LAC = 1 + 10^(-pH_cy + pKa1_LAC) + mg / c0 * 10^pKamg_LAC
- ULAC = 1 / P_LAC
- HLAC = ULAC * 10^(-pH_cy + pKa1_LAC)
- mgLAC = mg / c0 * 10^pKamg_LAC * ULAC
- Navg_LAC = HLAC
- dNavgLACdH = 10^pKa1_LAC * (P_LAC - 10^(-pH_cy + pKa1_LAC)) / (c0 * P_LAC^2)
- dmgLACdmg = (P_LAC * 10^pKamg_LAC / c0 - mg / c0 * 10^(2 * pKamg_LAC) / c0) / P_LAC^2
- dmgLACdpH = mg / c0 * 10^(-pH_cy + pKa1_LAC + pKamg_LAC) * ln(10) / P_LAC^2
- NH_ULAC = 5
- deltaGof_ULAC = -516.72
- deltaGpof_ULAC = deltaGof_ULAC + NH_ULAC * ln(10) * R * T * pH_cy - IcorrdeltaGpof * (1 - NH_ULAC)
- dNH_GLY = -10
- deltaGpo_GLY = 655.7 + dNH_GLY * ln(10) * R * T * pH_cy
- NH_NAD = 26
- deltaGof_NAD = 0
- deltaGpof_NAD = deltaGof_NAD + NH_NAD * ln(10) * R * T * pH_cy - IcorrdeltaGpof * (1 - NH_NAD)
- NH_NADH = 27
- deltaGof_NADH = 22.65
- deltaGpof_NADH = deltaGof_NADH + NH_NADH * ln(10) * R * T * pH_cy - IcorrdeltaGpof * (4 - NH_NADH)
- NH_H2O = 2
- deltaGof_H2O = -237.19
- deltaGpof_H2O = deltaGof_H2O + NH_H2O * ln(10) * R * T * pH_cy - IcorrdeltaGpof * (0 - NH_H2O)
- NH_H = 1
- deltaGof_H = 0
- deltaGpof_H = deltaGof_H + NH_H * ln(10) * R * T * pH_cy
- deltaH_CK = Navg_ATP + Navg_CR - Navg_PCR - Navg_ADP + NH_ATP4 + NH_HCR - NH_HPCR - NH_ADP3
- slopeint_1 = 1000 * 2.04742
- slopeint_2 = 1000 * 0.0138384
- Kref_CKT = exp(slopeint_1 / T + slopeint_2)
- I25 = 0.25
- alphadebye1 = 1.10708 - 1.54508 * T + 5.95584 * T^2
- IcorrneglnKrefCK = alphadebye1 * (sqrt(I25) / (1 + 1.6 * sqrt(I25)) - sqrt(I) / (1 + 1.6 * sqrt(I)))
- neglnKrefCK_Iexp = -ln(Kref_CKT) + IcorrneglnKrefCK * (4^2 + 0^2 - 2^2 - 3^2 - 1^2)
- Kref_CK = exp(-neglnKrefCK_Iexp)
- deltaGpo_CK = (-R) * T * ln(Kref_CK)
- Kapp_CK = exp((-deltaGpo_CK) / (R * T)) * 10^(-pH_cy) * P_ATP * P_CR / (P_PCR * P_ADP)
- deltaH_ADK = 2 * Navg_ADP - Navg_ATP - Navg_AMP + 2 * NH_ADP3 - NH_ATP4 - NH_AMP2
- deltaGpo_ADK = 2 * deltaGpof_ADP3 - deltaGpof_ATP4 - deltaGpof_AMP2
- Kapp_ADK = exp((-deltaGpo_ADK) / (R * T)) * P_ADP^2 / (P_ATP * P_AMP)
- deltaH_GP = Navg_G1P - Navg_Pi + 1 - NH_HPi2
- deltaGpo_GP = deltaGpo_GLY + deltaGpof_UG1P - deltaGpof_HPi2
- Kapp_GP = exp((-deltaGpo_GP) / (R * T)) * P_G1P / P_Pi
- deltaH_PGLM = Navg_G6P - Navg_G1P + NH_UG6P - NH_UG1P
- deltaGpo_PGLM = deltaGpof_UG6P - deltaGpof_UG1P
- Kapp_PGLM = exp((-deltaGpo_PGLM) / (R * T)) * P_G6P / P_G1P
- deltaH_PGI = Navg_F6P - Navg_G6P + NH_UF6P - NH_UG6P
- deltaGpo_PGI = deltaGpof_UF6P - deltaGpof_UG6P
- Kapp_PGI = exp((-deltaGpo_PGI) / (R * T)) * P_F6P / P_G6P
- deltaH_PFK = Navg_ADP + Navg_FDP - Navg_F6P - Navg_ATP + NH_ADP3 + NH_UFDP - NH_UF6P - NH_ATP4
- deltaGpo_PFK = deltaGpof_UFDP + deltaGpof_ADP3 + deltaGpof_H - deltaGpof_UF6P - deltaGpof_ATP4
- Kapp_PFK = exp((-deltaGpo_PFK) / (R * T)) * P_FDP * P_ADP / (P_F6P * P_ATP * 10^(-pH_cy))
- deltaH_ALD = Navg_DHAP + Navg_GAP - Navg_FDP + NH_UDHAP + NH_UGAP - NH_UFDP
- deltaGpo_ALD = deltaGpof_UDHAP + deltaGpof_UGAP - deltaGpof_UFDP
- Kapp_ALD = exp((-deltaGpo_ALD) / (R * T)) * P_GAP * P_FDP / P_DHAP
- deltaH_TPI = Navg_DHAP - Navg_GAP + NH_UDHAP - NH_UGAP
- deltaGpo_TPI = deltaGpof_UDHAP - deltaGpof_UGAP
- Kapp_TPI = exp((-deltaGpo_TPI) / (R * T)) * P_DHAP / P_GAP
- deltaH_GAPDH = Navg_13DPG - Navg_GAP - Navg_Pi + NH_U13DPG + NH_NADH - NH_UGAP - NH_HPi2 - NH_NAD
- deltaGpo_GAPDH = deltaGpof_U13DPG + deltaGpof_NADH + deltaGpof_H - deltaGpof_HPi2 - deltaGpof_UGAP - deltaGpof_NAD
- Kapp_GAPDH = exp((-deltaGpo_GAPDH) / (R * T)) * P_13DPG / (P_Pi * P_GAP * 10^(-pH_cy))
- deltaH_G3PDH = Navg_DHAP - Navg_G3P + NH_UDHAP + NH_NADH - NH_NAD - NH_UG3P
- deltaGpo_G3PDH = deltaGpof_H + deltaGpof_NADH + deltaGpof_UDHAP - deltaGpof_NAD - deltaGpof_UG3P
- Kapp_G3PDH = exp((-deltaGpo_G3PDH) / (R * T)) * P_DHAP / (P_G3P * 10^(-pH_cy))
- deltaH_PGK = Navg_3PG + Navg_ATP - Navg_13DPG - Navg_ADP + NH_U3PG + NH_ATP4 - NH_U13DPG - NH_ADP3
- deltaGpo_PGK = deltaGpof_ATP4 + deltaGpof_U3PG - deltaGpof_U13DPG - deltaGpof_ADP3
- Kapp_PGK = exp((-deltaGpo_PGK) / (R * T)) * P_ATP * P_3PG / (P_13DPG * P_ADP)
- deltaH_PGM = Navg_2PG - Navg_3PG + NH_U2PG - NH_U3PG
- deltaGpo_PGM = deltaGpof_U2PG - deltaGpof_U3PG
- Kapp_PGM = exp((-deltaGpo_PGM) / (R * T)) * P_2PG / P_3PG
- deltaH_ENOL = Navg_PEP - Navg_2PG + NH_H2O + NH_UPEP - NH_U2PG
- deltaGpo_ENOL = deltaGpof_H2O + deltaGpof_UPEP - deltaGpof_U2PG
- Kapp_ENOL = exp((-deltaGpo_ENOL) / (R * T)) * P_PEP / P_2PG
- deltaH_PK = Navg_PYR + Navg_ATP - Navg_PEP - Navg_ADP + NH_UPYR + NH_ATP4 - NH_UPEP - NH_ADP3
- deltaGpo_PK = deltaGpof_UPYR + deltaGpof_ATP4 - deltaGpof_H - deltaGpof_UPEP - deltaGpof_ADP3
- Kapp_PK = exp((-deltaGpo_PK) / (R * T)) * P_PYR * P_ATP * 10^(-pH_cy) / (P_PEP * P_ADP)
- deltaH_LDH = Navg_LAC - Navg_PYR + NH_ULAC + NH_NAD - NH_UPYR - NH_NADH
- deltaGpo_LDH = deltaGpof_ULAC + deltaGpof_NAD - deltaGpof_UPYR - deltaGpof_NADH - deltaGpof_H
- Kapp_LDH = exp((-deltaGpo_LDH) / (R * T)) * P_LAC * 10^(-pH_cy) / P_PYR
- deltaH_ATPase = Navg_ADP + Navg_Pi - Navg_ATP + NH_ADP3 + NH_HPi2 - NH_ATP4 - NH_H2O
- deltaGpo_ATPase = deltaGpof_ADP3 + deltaGpof_HPi2 + deltaGpof_H - deltaGpof_H2O - deltaGpof_ATP4
- Kapp_ATPase = exp((-deltaGpo_ATPase) / (R * T)) * P_ADP * P_Pi / (P_ATP * 10^(-pH_cy))
- Dglya = 1 + Gly / KgpA_glyf + Pi / KgpA_pi + Gly * Pi / (KgpA_glyf * KgpA_ipi) + Gly / KgpA_glyb + G1P / KgpA_g1p + Gly * G1P / (KgpA_ig1p * KgpA_glyb)
- pa = 1.404 / (1 + 10^(5.94 - pH_cy) + 10^(pH_cy - 7.29))
- VbglyA = pa * Vfgly * KgpA_glyb * KgpA_ig1p / (KgpA_igly * KgpA_pi * Kapp_GP)
- glyAF = pa * Vfgly * Pi / (KgpA_igly * KgpA_pi) / Dglya
- glyAR = VbglyA * Gly / (KgpA_glyb * KgpA_ig1p) / Dglya
- flux_GPa = fracA * (Gly * glyAF - G1P * glyAR)
- fracB = 1 - fracA
- M = (AMP / Kgp_amp)^nH / (1 + (AMP / Kgp_amp)^nH)
- Dglyb = 1 + Gly / KgpB_iglyf + Pi / KgpB_ipi + Gly / KgpB_iglyb + G1P / KgpB_ig1p + Gly * Pi / (KgpB_iglyf * KgpB_pi) + Gly * G1P / (KgpB_g1p * KgpB_iglyb)
- pb = 1.75 / (1 + 10^(6.12 - pH_cy) + 10^(pH_cy - 7.03))
- VbglyB = pb * Vfgly * KgpB_g1p * KgpB_iglyb / (KgpB_iglyf * KgpB_pi * Kapp_GP)
- glyBF = pb * M * Vfgly * Pi / (KgpB_iglyf * KgpB_pi) / Dglyb
- glyBR = M * VbglyB * Gly / (KgpB_g1p * KgpB_iglyb) / Dglyb
- flux_GPb = fracB * (Gly * glyBF - G1P * glyBR)
- Vfpglm = Vffpglm * 1.329 / (1 + 10^(-pH_cy + 6.64) + 10^(pH_cy - 8.36))
- Vbpglm = Vfpglm * Kpglm_g6p / (Kpglm_g1p * Kapp_PGLM)
- v_PGLM = (Vfpglm * G1P / Kpglm_g1p - Vbpglm * G6P / Kpglm_g6p) / (1 + G1P / Kpglm_g1p + G6P / Kpglm_g6p)
- Vbpgi = Vbbpgi / (1 + 10^(-pH_cy + 6.94) + 10^(pH_cy - 9.35))
- Vfpgi = Vbpgi * Kpgi_g6p / Kpgi_f6p * Kapp_PGI
- v_PGI = (Vfpgi * G6P / Kpgi_g6p - Vbpgi * F6P / Kpgi_f6p) / (1 + F6P / Kpgi_f6p + G6P / Kpgi_g6p)
- Vfpfk = Vffpfk / (1 + (pH_cy / 6.8)^(-30))
- Vbpfk = Vfpfk * Kpfk_fbp * Kpfk_adp / (Kpfk_f6p * Kpfk_atp * Kapp_PFK)
- L = Lo * ((1 + ATP / Kpfki) / (1 + d * ATP / Kpfki) * (1 + e * AMP / Kmpfk) / (1 + AMP / Kmpfk))^4
- alpha = Kpfk_f6p * Kpfk_atp / (Kpfk_f6pT * Kpfk_atpT)
- Delta = (1 + F6P / Kpfk_f6p) * (1 + ATP / Kpfk_atp) + FBP / Kpfk_fbp + ADP / Kpfk_adp * (1 + FBP / Kpfk_fbp)
- Deltap = (1 + F6P / Kpfk_f6pT) * (1 + ATP / Kpfk_atpT) + FBP / Kpfk_fbpT + ADP / Kpfk_adpT * (1 + FBP / Kpfk_fbpT)
- v_PFK = (Vfpfk * F6P * ATP / (Kpfk_f6p * Kpfk_atp) / Delta - Vbpfk * ADP * FBP / (Kpfk_adp * Kpfk_fbp) / Delta) * (1 + alpha * L * (Deltap / Delta)^3) / (1 + L * (Deltap / Delta)^4)
- Vfald = Vffald * 1.013 / (1 + 10^(-pH_cy + 5.32) + 10^(pH_cy - 9.15))
- Vbald = Vfald * Kald_gap * Kald_dhap / (Kald_fbp * Kapp_ALD * 1)
- v_ALD = (Vfald * FBP / Kald_fbp - Vbald * GAP * DHAP / (Kald_gap * Kald_dhap)) / (1 + FBP / Kald_fbp + GAP / Kald_gap + DHAP / Kald_dhap)
- Vftpi = Vfftpi
- Vbtpi = Vftpi * Ktpi_dhap / (Ktpi_gap * Kapp_TPI)
- v_TPI = (Vftpi * GAP / Ktpi_gap - Vbtpi * DHAP / Ktpi_dhap) / (1 + GAP / Ktpi_gap + DHAP / Ktpi_dhap)
- Dg3pdh = (1 + G3P / Kg3pdh_g3p + NADH / Kg3pdh_nadh) * (1 + DHAP / Kg3pdh_dhap + NAD / Kg3pdh_nadh)
- Vbg3pdh = Vbbg3pdh
- Vfg3pdh = Vbg3pdh * Kg3pdh_g3p * Kg3pdh_nad * Kapp_G3PDH / (Kg3pdh_dhap * Kg3pdh_nadh)
- v_G3PDH = (Vfg3pdh * G3P * NAD / (Kg3pdh_g3p * Kg3pdh_nad) - Vbg3pdh * DHAP * NADH / (Kg3pdh_dhap * Kg3pdh_nadh)) / Dg3pdh
- Dgap = 1 + Pi / Kgapdh_pi + GAP / Kgapdh_gap + NAD / Kgapdh_nad + GAP * NAD / (Kgapdh_gap * Kgapdh_nad) + GAP * NAD * Pi / (Kgapdh_gap * Kgapdh_nad * Kgapdh_pi) + BPG / Kgapdh_bpg + NADH / Kgapdh_nadh + BPG * NADH / (Kgapdh_nadh * Kgapdh_bpg)
- Vfgad = Vffgad * 0.0007 * exp(pH_cy * 0.8979)
- Vbgad = Vfgad * Kgapdh_bpg * Kgapdh_nadh * 1 / (Kgapdh_gap * Kgapdh_pi * Kgapdh_nad * Kapp_GAPDH)
- v_GAPDH = (Vfgad * GAP * NAD * Pi / (Kgapdh_nad * Kgapdh_gap * Kgapdh_pi) - Vbgad * BPG * NADH / (Kgapdh_bpg * Kgapdh_nadh)) / Dgap
- Vbpgk = Vbbpgk
- Vfpgk = Vbpgk * Kpgk_bpg * Kpgk_adp / (Kpgk_3pg * Kpgk_atp) * Kapp_PGK
- D_PGK = 1 + ADP / Kpgk_adp + BPG / Kpgk_bpg + BPG * ADP / (Kpgk_bpg * Kpgk_adp) + P3G / Kpgk_3pg + ATP / Kpgk_atp + P3G * ATP / (Kpgk_3pg * Kpgk_atp)
- v_PGK = (Vfpgk * BPG * ADP / (Kpgk_adp * Kpgk_bpg) - Vbpgk * ATP * P3G / (Kpgk_atp * Kpgk_3pg)) / D_PGK
- Vfpgm = Vffpgm * 0.989 / (1 + 10^(-pH_cy + 5.62) + 10^(pH_cy - 8.74))
- Vbpgm = Vfpgm * Kpgm_2pg / (Kpgm_3pg * Kapp_PGM)
- v_PGM = (Vfpgm * P3G / Kpgm_3pg - Vbpgm * P2G / Kpgm_2pg) / (1 + P3G / Kpgm_3pg + P2G / Kpgm_2pg)
- Vfen = Vffen
- Vben = Vfen * Ken_pep / (Ken_2pg * Kapp_ENOL)
- v_ENOL = (Vfen * P2G / Ken_2pg - Vben * PEP / Ken_pep) / (1 + PEP / Ken_pep + P2G / Ken_2pg)
- Vfpk = Vffpk * 1.05 / (1 + 10^(-pH_cy + 5.58) + 10^(pH_cy - 8.79))
- Vbpk = Vfpk * Kpk_pyr * Kpk_atp / (Kpk_pep * Kpk_adp * Kapp_PK)
- v_PK = (Vfpk * PEP * ADP / (Kpk_pep * Kpk_adp) - Vbpk * PYR * ATP / (Kpk_pyr * Kpk_atp)) / (1 + PEP / Kpk_pep + ADP / Kpk_adp + PEP * ADP / (Kpk_pep * Kpk_adp) + ATP / Kpk_atp + PYR / Kpk_pyr + PYR * ATP / (Kpk_pyr * Kpk_atp))
- Vfldh = Vffldh * ((-0.1134) * pH_cy + 1.6069)
- Vbldh = Vfldh * Kldh_lac * Kldh_nad / (Kldh_pyr * Kldh_nadh * Kapp_LDH)
- v_LDH = (Vfldh * PYR * NADH / (Kldh_pyr * Kldh_nadh) - Vbldh * LAC * NAD / (Kldh_lac * Kldh_nad)) / (1 + PYR / Kldh_pyr + NADH / Kldh_nadh + PYR * NADH / (Kldh_pyr * Kldh_nadh) + LAC / Kldh_lac + NAD / Kldh_nad + LAC * NAD / (Kldh_lac * Kldh_nad))
- VrevCK = VforCK / Kapp_CK * Kck_iatp * Kck_cr / (Kck_iadp * Kck_pcr)
- CK = (VrevCK * ATP * Cr / (Kck_iatp * Kck_cr) - VforCK * ADP * PCr / (Kck_iadp * Kck_pcr)) / (1 + ADP / Kck_iadp + PCr / Kck_ipcr + PCr * ADP / (Kck_iadp * Kck_pcr) + ATP / Kck_iatp + Cr * ATP / (Kck_cr * Kck_iatp))
- Vbadk = Vfadk * Kadk_adp^2 / (Kadk_amp * Kadk_atp * Kapp_ADK)
- ADK = (Vfadk * ATP * AMP / (Kadk_atp * Kadk_amp) - Vbadk * (ADP / Kadk_adp)^2) / (1 + ATP / Kadk_atp + AMP / Kadk_amp + ATP * AMP / (Kadk_atp * Kadk_amp) + 2 * ADP / Kadk_adp + ADP^2 / Kadk_adp^2)
- ATPase = kut * ATP
- oxphos = VmaxOxPhos * (ADP / Kmadp)^nnHH / (1 + (ADP / Kmadp)^nnHH)
- Kh = 10^(-pKmct1)
- v_MCT = Vmax_MCT * (LAC * 10^(-pH_cy) / (Kh * Klac1) - LAC_ec * 10^(-pH_ec) / (Kh * Klac1)) / (LAC * 10^(-pH_cy) / (Kh * Klac1) + 2 + 10^(-pH_cy) / Kh + LAC / Klac1 + LAC_ec / Klac1 + 10^(-pH_ec) / Kh + LAC_ec * 10^(-pH_ec) / (Klac1 * Kh))
- RQ = 1
- PO2ratio = 4.2
- fluxO2 = oxphos / PO2ratio
- fluxCO2 = RQ * fluxO2
- v_psCO2 = PSVCO2 * (CO2_cy - CO2_ec)
- v_hydrCO2cy = X_CA * (kf_hydrCO2 * CO2_cy - kb_hydrCO2 * 10^(-pH_cy) * HCO3_cy)
- v_hydrCO2ec = 1 * (kf_hydrCO2 * CO2_ec - kb_hydrCO2 * 10^(-pH_ec) * HCO3_ec)
- bufcapmetab = ln(10) * 10^(-pH_cy) * c0 * (1 + dNavgPidH * Pi + dNavgATPdH * ATP + dNavgADPdH * ADP + dNavgAMPdH * AMP + dNavgPCRdH * PCr + dNavgCRdH * Cr + dNavgG1PdH * G1P + dNavgG6PdH * G6P + dNavgF6PdH * F6P + dNavgFDPdH * FBP + dNavgGAPdH * GAP + dNavgDHAPdH * DHAP + dNavgG3PdH * G3P + dNavg13DPGdH * BPG + dNavg3PGdH * P3G + dNavg2PGdH * P2G + dNavgPEPdH * PEP + dNavgPYRdH * PYR + dNavgLACdH * LAC)
- CKprtflux = deltaH_CK * (-CK)
- glycprtflux = deltaH_PGLM * v_PGLM + deltaH_GP * (flux_GPa + flux_GPb) + deltaH_PGI * v_PGI + deltaH_PFK * v_PFK + deltaH_ALD * v_ALD + deltaH_TPI * v_TPI + deltaH_GAPDH * v_GAPDH + deltaH_PGK * v_PGK + deltaH_PGM * v_PGM + deltaH_ENOL * v_ENOL + deltaH_PK * v_PK + deltaH_LDH * v_LDH + deltaH_G3PDH * v_G3PDH
- protons_consumed = CKprtflux + glycprtflux + deltaH_ATPase * ATPase + (-deltaH_ATPase) * oxphos + deltaH_ADK * ADK - v_hydrCO2cy + v_MCT
- pHODEterm1 = protons_consumed / (bufcapfixed + bufcapmetab)
- dPCrdt = clamp * CK
- dCrdt = clamp * (-CK)
- dNADdt = clamp * (-v_GAPDH - v_G3PDH + v_LDH)
- dNADHdt = clamp * (v_GAPDH + v_G3PDH - v_LDH)
- dATPdt = clamp * (-CK - ADK - v_PFK + v_PGK + v_PK - ATPase + oxphos)
- dADPdt = clamp * (CK + 2 * ADK + v_PFK - v_PGK - v_PK + ATPase - oxphos)
- dAMPdt = clamp * (-ADK)
- dPidt = clamp * (-(flux_GPa + flux_GPb) - v_GAPDH + ATPase - oxphos)
- dglydt = clamp * (-(flux_GPa + flux_GPb))
- dG1Pdt = clamp * (flux_GPa + flux_GPb - v_PGLM)
- dG6Pdt = clamp * (v_PGLM - v_PGI)
- dF6Pdt = clamp * (v_PGI - v_PFK)
- dFBPdt = clamp * (v_PFK - v_ALD)
- dDHAPdt = clamp * (v_ALD + v_TPI + v_G3PDH)
- dG3Pdt = clamp * (-v_G3PDH)
- dGAPdt = clamp * (v_ALD - v_TPI - v_GAPDH)
- dBPGdt = clamp * (v_GAPDH - v_PGK)
- dP3Gdt = clamp * (v_PGK - v_PGM)
- dP2Gdt = clamp * (v_PGM - v_ENOL)
- dPEPdt = clamp * (v_ENOL - v_PK)
- dPYRdt = clamp * (v_PK - v_LDH)
- dLACdt = clamp * (v_LDH - v_MCT)
- dmgdt = clamp * 0
- dpH_calcdt = clamp * pHODEterm1
- dLACecdt = clamp * (V_cell * v_MCT / V_ec - Flow * LAC_ec / V_ec)
- dHCO3cydt = clamp * v_hydrCO2cy
- dCO2cydt = clamp * (fluxCO2 - v_hydrCO2cy - v_psCO2)
- dHCO3ecdt = clamp * (Flow * (HCO3_in - HCO3_ec) / V_ec + v_hydrCO2ec)
- dCO2ecdt = clamp * (Flow * (CO2_in - CO2_ec) / V_ec + v_psCO2 * V_cell / V_ec - v_hydrCO2ec)
- MOPS_in = MOPSt / 2
- MOPSH_in = MOPSt / 2
- v_MOPSbuff = 1 * (10^(-7.184) * MOPS - MOPSH * 10^(-pH_ec))
- dMOPSdt = clamp * (Flow * (MOPS_in - MOPS) / V_ec - v_MOPSbuff)
- dMOPSHdt = clamp * (Flow * (MOPSH_in - MOPSH) / V_ec + v_MOPSbuff)
- dpHecdt = clamp * (Flow * (10^(-pH_in) - 10^(-pH_ec)) / V_ec + v_hydrCO2ec / 1 + v_MOPSbuff / 1 + V_cell * v_MCT / (V_ec * 1)) / ((-ln(10)) * 10^(-pH_ec))

Parameters
clamp = 1; PCr = 0.028; Cr = 0.0149; NAD = 0.000792976; NADH = 7.92976e-08; ATP = 0.0083; ADP = 1e-05; AMP = 1e-08; Pi = 0.0016; Gly = 0.026; G1P = 1e-09; G6P = 1e-09
F6P = 1e-09; FBP = 1e-09; DHAP = 1e-09; G3P = 1e-09; GAP = 1e-09; BPG = 1e-09; P3G = 1e-09; P2G = 1e-09; PEP = 1e-09; PYR = 1e-09; LAC = 1e-09; mg = 0.001
pH_calc = 7.14; LAC_ec = 0; HCO3_cy = 0.015; CO2_cy = 0.00156442; HCO3_ec = 0.03; CO2_ec = 0.00156442; MOPS = 0; MOPSH = 0; pH_ec = 7.43977